Reaction: N-acetyl-alpha-D-galactosamine + ATP = ADP + N-Acetyl-alpha-D-galactosamine 1-phosphate
Not balanced or not checked.
Compounds:
- N-acetyl-alpha-D-galactosamine (MNXM1105934; chebi:40356), C8H15NO6, charge 0, SMILES CC(=O)N[C@@H]1[C@@H](O)[C@@H](O)[C@@H](CO)O[C@@H]1O
- ATP (MNXM3; chebi:30616), C10H12N5O13P3, charge -4, SMILES NC1=NC=NC2=C1N=CN2[C@@H]1O[C@H](COP(=O)([O-])OP(=O)([O-])OP(=O)([O-])[O-])[C@@H](O)[C@H]1O
- ADP (MNXM40333; chebi:456216), C10H12N5O10P2, charge -3, SMILES NC1=NC=NC2=C1N=CN2[C@@H]1O[C@H](COP(=O)([O-])OP(=O)([O-])[O-])[C@@H](O)[C@H]1O
- N-Acetyl-alpha-D-galactosamine 1-phosphate (MNXM732901; seedM:cpd18043)

The same reaction in each source database:
- ModelSEED: ATP + H+ + N-Acetyl-D-chondrosamine = ADP + N-Acetyl-alpha-D-galactosamine 1-phosphate

Names: ATP:N-acetyl-D-galactosamine 1-phosphotransferase; GALK2; GK2; GalNAc kinase; N-acetylgalactosamine (GalNAc)-1-phosphate kinase; N-acetylgalactosamine kinase; R08967; N-acetylhexosamine 1-kinase
EC numbers: 2.7.1.157 (N-acetylgalactosamine kinase); 2.7.1.162 (N-acetylhexosamine 1-kinase)
Source identifiers: ModelSEED rxn14056
MetaNetX MNXR151093
